Isocitrate (cpd00260) in ModelSEED biochemistry

formula C6H5O7, charge -3, mass 189.0; SMILES O=C([O-])CC(C(=O)[O-])C(O)C(=O)[O-]; InChIKey ODBLHEXUDAPZAU-UHFFFAOYSA-K

Synonyms: 1-Hydroxypropane-1,2,3-tricarboxylic acid; 1-Hydroxytricarballylic acid; Isocitric acid

KEGG C00311; MetaCyc Isocitrate; BiGG icit

Formed in:
- Citrate <=> Isocitrate (rxn00973, EC 4.2.1.3)
- H+ [outside] + Mg [outside] + Isocitrate [outside] <=> H+ [inside] + Mg [inside] + Isocitrate [inside] (rxn05589)
- H+ [outside] + Isocitrate [outside] <=> H+ [inside] + Isocitrate [inside] (rxn05590)
- Citrate [inside] + Isocitrate [outside] <=> Citrate [outside] + Isocitrate [inside] (rxn09777)
- Isocitrate [inside] <=> Isocitrate [outside] (rxn12803)
- 2-Oxoglutarate [inside] + Isocitrate [outside] <=> 2-Oxoglutarate [outside] + Isocitrate [inside] (rxn34483)
- L-Malate [inside] + Isocitrate [outside] <=> L-Malate [outside] + Isocitrate [inside] (rxn34509)
- Oxaloacetate [inside] + Isocitrate [outside] <=> Oxaloacetate [outside] + Isocitrate [inside] (rxn34519)
Consumed in:
- NADP + Isocitrate <=> NADPH + CO2 + 2-Oxoglutarate (rxn00198, EC 1.1.1.42)
- Isocitrate <=> Succinate + Glyoxalate (rxn00336, EC 4.1.3.1)
- NAD + Isocitrate <=> NADH + CO2 + 2-Oxoglutarate (rxn00505, EC 1.1.1.286, 1.1.1.41)
- NADP + Isocitrate <=> NADPH + H+ + Oxalosuccinate (rxn01387, EC 1.1.1.42)
- Isocitrate <=> H2O + cis-Aconitate (rxn01388, EC 4.2.1.3)
- Isocitrate + Caffeoyl-CoA <=> CoA + 2-Caffeoylisocitrate (rxn01430, EC 2.3.1.126)